sumoylation as a mechanism to modulate ctbp-dependent gene responses

Organism: Homo sapiens
Source: BioCarta (as imported by the Pathway Interaction Database) ctbp1pathway

Steps (the source gives no order; links and order are inferred where one step's product is used by another):

(1) Complex assembly
Inputs: SUMO-1 (SUMO1) + CtBP1 + atp
Outputs: SUMO1/CtBP1 [cytoplasm]
Catalysed by: E1 (UBA1)
Where:
  SUMO1/CtBP1 = complex of SUMO-1 (SUMO1), CtBP1
Followed by: step 4

(2) Complex assembly
Inputs: SUMO-1 (SUMO1) + CtBP1 + atp
Outputs: SUMO1/CtBP1 [cytoplasm]
Catalysed by: E2 (UBE2A)
Followed by: step 4

(3) Complex assembly
Inputs: SUMO-1 (SUMO1) + CtBP1 + atp
Outputs: SUMO1/CtBP1 [cytoplasm]
Catalysed by: E3 (UBE3A)
Followed by: step 4

(4) Transport
Inputs: SUMO1/CtBP1 [cytoplasm]
Outputs: SUMO1/CtBP1 [nucleus]
Followed by: step 5

(5) Complex assembly
Inputs: SUMO1/CtBP1 + ZEB1
Outputs: SUMO1/CtBP1/ZEB1
Location: nucleus
Where:
  SUMO1/CtBP1/ZEB1 = complex of ZEB1, SUMO-1 (SUMO1), CtBP1
Followed by: step 6

(6) Gene expression
Product: E-cadherin (CDH1)
Positive regulators: SUMO1/CtBP1/ZEB1 [nucleus]

(7) Complex assembly
Inputs: CtBP1 + endothelium-derived relaxing factor synthase (NOS1)
Outputs: NOS I/CtBP1
Where:
  NOS I/CtBP1 = complex of endothelium-derived relaxing factor synthase (NOS1), CtBP1

Members (8): CDH1, CTBP1, NOS1, SUMO1, UBA1, UBE2A, UBE3A, ZEB1